Ethinyl Estradiol (part 1 of 2)
Xenopus tropicalis, Comparative Toxicogenomics Database, MeSH D004997

Ethinyl Estradiol results in decreased expression of mRNA:
- A2ML1, ABAT, ABCA8, ABCC3, ABCG8, ABHD10, ABHD2, ABHD3, ABHD4, ABHD8, ABI2, ABI3BP, ABTB2, ACAA2, ACADL, ACAP3, ACBD7, ACE, ACER1, ACER2, ACER3, ACOT12, ACOT7, ACP5, ACP6, ACSL6, ACSS2, ACTA2, ACTN1, ACTN2, ACTR10, ACYP2, ADA, ADA.2, ADAD2, ADAM12, ADAM9, ADAMTS16, ADAMTS6, ADAMTS9, ADAT1, ADCY7, ADD1, ADH1B, ADH1C, ADH6, ADMP, ADNP2, ADORA3, AFAP1L1, AFG3L1P, AFTPH, AGBL1, AGBL5, AGMO, AGPS, AGR2, AGR3, AGTR2, AGXT, AHCTF1, AHCYL1, AHRR, AIFM2, AIFM3, AIP, AJAP1, AK1, AK7, AKR1B1, AKR1C1, AKR1C2, AKR1C3, AKR1C4, AKR1C8, AKR1D1, ALAS1, ALCAM, ALDH16A1, ALDH18A1, ALDH1A1, ALDH1L1, ALDH9A1, ALOX5AP, ALPK1, ALX1, AMBP, AMFR, AMHR2, AMPD3, ANAPC1, ANAPC7, ANGPTL1, ANGPTL2, ANGPTL5, ANKEF1, ANKMY1, ANKRD1, ANKRD2, ANKRD40, ANKRD55, ANKRD6, ANO10, ANOS1, ANP32A, ANPEP, ANXA1, ANXA10, ANXA11, ANXA13, ANXA6, ANXA8, AOC3, AP1G2, AP1M2, AP2A1, AP2A2, APAF1, APCDD1, APEH, APEX2, APH1A, APLN, APLP1, APOA1, APOA4, APOM, APOO, AQP1, AQP3, AQP7, ARAP3, ARF3, ARFIP1, ARG1, ARG2, ARHGAP21, ARHGAP25, ARHGAP4, ARHGEF12, ARHGEF28, ARHGEF9, ARID2, ARL6IP1, ARMC6, ARMC8, ARNT2, ARPC1B, ARRDC4, ARSD (PMID 23129252)
- ARSJ, ART1, ARX, ASAP1, ASB12.2, ASB9, ASCC2, ASNS, ASPDH, ASPG, ASPH, ASPSCR1, ASRGL1, ASTL2C, ASZ1, ATF4, ATF7, ATG10, ATG13, ATG5, ATP12A, ATP1A2, ATP1A3, ATP1B1, ATP2A1, ATP2A3, ATP2B3, ATP2C2, ATP5ME, ATP5MF, ATP6AP2, ATP6V0A4, ATP6V1B1, ATP6V1B2, ATP6V1G2, ATP6V1G3, ATP7A, ATRX, ATXN10, ATXN2L, ATXN7L1, AUP1, AXL, B3GALT2, B3GAT2, B4GALNT1, B4GALNT4, B4GALT1.2, B4GALT3, BAAT, BACE1, BAG3, BAP1, BARX2, BASP1, BBS4, BBS9, BBX, BCAR1, BCHE, BCL10, BCL11A, BCL2L1, BCO2, BDH2, BDNF, BECN1, BEGAIN, BHLHA9, BHLHE41, BICDL1, BICDL2, BIN3, BIRC6, BIX1, BLMH, BLTP3A, BMI1, BMP4, BNIP1, BNIP3, BOC, BORCS5, BRCC3, BRD1, BRI3, BSX, BTBD1, BTBD7, BTF3L4, BTNL8, BUB1B, C1QTNF4, C2CD3, C2CD4C, CA13, CA13.2, CA4, CA7, CA8, CAB39, CABLES2, CACNA1D, CACNA2D2, CACNA2D4, CACNB1, CACNG6, CACNG7, CADM2, CALB2, CALCRL, CALHM4, CALM2, CAMK1D, CAMK2B, CAMKK1, CAPN1, CAPN13, CARM1P1, CASKIN1, CASQ2, CAT.2, CAV1, CBLB, CBLN2, CBR1, CBR4, CBX6, CC2D1A, CC2D1B, CCDC113, CCDC127, CCDC146, CCDC167, CCDC3, CCDC33, CCDC39, CCDC40, CCDC61, CCDC62, CCDC63, CCDC68, CCDC80, CCDC81, CCDC90B, CCDC92, CCDC93, CCKAR, CCN1, CCN2 (PMID 23129252)
- CCNB1IP1, CCNG1, CCNI, CCT3, CCT5, CD28, CD38, CD44, CD74, CD99L2, CDA, CDC23, CDC37L1, CDC42, CDC42EP3, CDC42SE1, CDCP2, CDH11, CDH13, CDH22, CDH6, CDK14, CDK15, CDK19, CDK2AP2, CDK4, CDK5, CDK5RAP1, CDK5RAP3, CDNF, CDS1, CEBPD, CEBPG, CEL, CELA1.1, CELA3A, CELF5, CELSR2, CENATAC, CENPC, CENPF, CEP170B, CEP19, CEP78, CERS2, CFAP45, CFAP52, CFAP53, CFAP57, CFAP73, CFI, CFL2, CH25H, CHCHD3, CHD2, CHIC1, CHID1, CHODL, CHRDL1, CHRNA3, CHST11, CHST12, CHST8, CHUK, CIAO3, CIBAR1, CIDEB, CIDEC, CIMAP1A, CISH, CIT, CKAP4, CLASP1, CLCN4, CLDN1, CLDN15, CLDN3, CLDN5, CLEC10A, CLEC3B, CLIP1, CLIP3, CLMP, CLPTM1L, CLU, CLXN, CML, CMTM3, CNMD, CNN2, CNNM3, CNOT4, CNOT7, CNTFR, COL12A1, COL25A1.2, COL4A6, COL5A2, COL9A2, COLGALT2, COMMD10, COMMD2, COMMD4, COPS2, CORO2B, CORO6, COTL1, CPA1, CPE, CPLX1, CPLX3, CPNE5, CPNE7, CPNE9, CPO, CPOX, CPXM2, CRABP1, CRADD, CRATA, CRB2, CREBL2, CRHR1, CRIP1, CRIP2, CRISP2, CRISP3, CRISPLD2, CRLS1, CRMP1, CRP, CRPPA, CRTAC1, CRTAP, CRTC3, CRYBA2, CRYBA4, CRYBB1, CRYBB3, CRYGS, CRYL1, CRYM, CSE1L, CSF1R, CSGALNACT2, CSRP1, CST7, CTBP1, CTBP2, CTBS (PMID 23129252)
- CTDSP1, CTDSP2, CTDSPL2, CTIF, CTNS, CTRC, CTSA, CTSF, CTSG, CTSK, CTSZ, CTTN, CUL9, CXCL12, CXXC4, CYB5D1, CYB5R2, CYB5R3, CYB5R4, CYBB, CYFIP2, CYP11A1, CYP17A1, CYP19A1, CYP1D1, CYP26B1, CYP26C1, CYP27B1, CYP2C19, CYP2C8.2, CYP2F2, CYP2U1, CYP3A5, CYP46A1, CYP4F22, CYP7B1, CYTH2, DACH1, DACH2, DAO, DAP, DAPP1, DAW1, DCAF13, DCAF6, DCAKD, DCK, DCLK3, DDA1, DDAH1, DDB2, DDC, DDT, DDX10, DDX4, DDX6, DENND2C, DES, DFFB, DGAT2L6, DHDH, DHH, DHRS13, DHRS7B, DHRS7C, DHRS9, DHRSX, DHX38, DHX9, DIMT1, DIO3, DIP2A, DIP2C, DIRAS1, DIRAS3, DIXDC1, DKK3, DLC, DLC1, DLD, DLG3, DLX2, DLX3, DLX6, DMC1, DMP1, DMRTA1, DMRTA2, DMTF1, DMTN, DMXL1, DNAAF11, DNAH7, DNAI3, DNAI4, DNAJA4, DNAJA4.2, DNAJB13, DNAJC22, DNAJC24, DNAJC28, DNAJC6, DNAJC7, DNALI1, DNASE2B, DNM1, DNPEP, DOK4, DOT1L, DPCD, DPF1, DPF2, DPH1, DPH2, DPM2, DPP10, DPP6, DPT, DPY30, DPYSL2, DPYSL3, DR1, DRAM1, DRC7, DRD2, DRP2, DSCAM, DST, DSTYK, DTNA, DUOXA1, DUSP19, DUSP29, DYDC1, DYNC2I1, DYNC2I2, DYNLRB2, DYRK1A, DZIP1, DZIP1L, E4F1, EDIL3, EDNRA, EDNRB2, EDRF1, EEF1A1, EEF1A2, EEF2.2, EEF2K, EEFSEC (PMID 23129252)
- EFCAB2, EFCAB8, EFEMP2, EFHB, EFHC1, EFHC2, EFNA2, EFNB2, EGFL6, EGR1, EGR2, EHD1, EHD2, EHD3, EHD4, EIF2B4, EIF2B5, EIF3H, EIF4A2, EIF4B, EIF5, ELF1, ELK3, ELMO1, ELN2, ELOVL2, ELOVL5, ELOVL6, EMC3, EMD, EMID1, EML6, EMP2, EMP3, EN2, ENAM, ENKUR, ENO4, ENPP7, ENPP7-L, ENTPD1, ENTPD2, ENTPD3, ENTREP3, EOMES, EPAS1, EPB41L4B, EPHX2, EPHX3, EPN3, EPS8L3, ERAL1, ERCC3, ERCC6, ERCC8, EREG, ERFE, ERG, ERICH6, ERLIN2, ERO1A, ESM1, ESRRA, ESRRB, ESRRG, ETNPPL, ETV3, EVC, EVI5L, EXOC1, EXOC3, EXOC3L1, F2, F2RL2, F7, FAAH.2, FABP7, FADS2, FAIM, FAIM2, FAM114A1, FAM169A, FAM177A1, FAM185A, FAM199X, FAM20A, FAM3D, FAM65B, FAM65C, FAM78A, FAM83A, FAM83C, FAR1, FARSA, FBLIM1, FBLN5, FBN3, FBP2, FBXL8, FBXO31, FBXO4, FBXO8, FCHO2, FCN1, FCN3, FDPS, FEZF1, FGB, FGF12, FGF13, FGF3, FGF7, FGF8, FGFBP3, FGFRL1, FHIP2B, FHIT, FHL1, FHL5, FIBCD1, FKBP10, FKBP1B, FKBP3, FKBP6, FLI1, FLII, FLOT2, FMN1, FMO1, FMO3, FMO5, FN1, FN3K, FNBP1, FNBP1L, FNDC4, FOCAD, FOXA4, FOXB1, FOXD2, FOXD3, FOXE3, FOXF1, FOXF2, FOXG1, FOXI1, FOXJ1.2, FOXJ2, FOXN2, FOXN4 (PMID 23129252)
- FOXO1, FOXP1, FOXP4, FOXRED2, FPGS, FRMD3, FRMD6, FRMD7, FRZB, FRZB2, FSD1, FSTL4, FSTL5, FTH1, FTSJ3, FUT9, FXN, FXYD1, FXYD2, FYN, FZD8, GAB3, GABARAPL1, GABRA2, GABRA5, GABRB2, GABRB3, GABRR3, GAL3ST4, GALNT1, GALNT14, GALNT15, GALNT4, GALNT7, GAN, GASK1B, GATA3, GATM, GBP2, GC, GCDH, GCG, GCOM1, GDF5, GDF6, GDPD2, GEM, GET3, GET4, GFI1, GGCT, GGH, GGT1, GHR, GIGYF1, GIT2, GJA3, GJA4, GJB3, GJB4, GJC1, GJC2, GLA, GLIPR2, GLIS1, GLOD4, GLRA3, GLRX3, GLTP, GM2A, GMFG, GMPPA, GMPR2, GNA14, GNAT1, GNAZ, GNB5, GNE, GNG2, GNG4, GNG7, GNGT2L, GNRHR2, GNRHR2/NMI, GNS, GORASP1, GOSR1, GPAA1, GPATCH1, GPC1, GPD1L, GPD2, GPER1, GPM6A, GPN2, GPR143, GPR146, GPR155, GPR158, GPR35, GPR37L1, GPR52, GPR68, GPR78, GPSM1, GPX4, GPX7, GRB10, GRB2, GRHL2, GRIA4, GRID1, GRID2IP, GRIK5, GRIN1, GRINA, GRK3, GRK4, GRK5, GRK6, GRM7, GSC, GSDME, GSPT1, GSS, GSTK1, GSTP1, GSTT1, GTF2E1.2, GTF2H1, GTPBP1, GUCA1A, GYG2, H1F0, H2AX, H2AZ2, H2BC14, HACE1, HAL, HAND1, HARS1, HBA1, HBA3, HBA-L2, HBG1, HBG2, HCK, HDAC4, HDGFL3, HEATR3 (PMID 23129252)
- HECA, HECTD3, HES1, HES6.2, HEXD, HEY1, HFM1, HGSNAT, HHIP, HIBCH, HIGD1C, HINFP, HIP1, HIST1H2AH, HLA-A, HM13, HMX3, HNRNPD, HORMAD1, HOXA1, HOXB3, HOXC13, HOXC8, HPCA, HPD, HPS1, HPSE, HS1BP3, HS3ST2, HSBP1, HSD11B1L, HSD17B11, HSD17B13, HSF5, HSP90AA1.1, HSP90AA1.2, HSPA1B, HSPA1L, HSPB11, HSPB2, HTR1A, HTT, HVCN1, HYAL4, HYI, HYKK, ICA1, ICAM5, ID3, IDO1, IFITM10, IFITM3, IFT122, IFT20, IFT22, IFT27, IFT80, IGBP1, IGF1R, IGF2, IGF3, IGFBP2, IGSF21, IGSF9B, IKBKG, IKZF1, IL10RA, IL11RA, IL16, IL17B, IL17D, IL17REL, IL1R2, IL22, IL5RA, IMPACT, INF2, ING1, ING3, INHA, INHBA, INPP4B, INSM1, INTS12, INTS8, IP6K1, IPO5, IQCA1, IQCD, IQCG, IQCK, IQGAP1, IQGAP2, IRAK1, IRAK4, IRF6.2, IRX2, IRX3, ISG20L2, ISOC2, ITGA4, ITGB6, ITIH2, IVD, IYD, JADE2, JADE3, JAK3, JAKMIP2, JAM2, JOSD1, JPH2, KARS1, KAT14, KAT2B, KAT7, KATNAL2, KAZALD1, KCNA1, KCNAB1, KCNG1, KCNJ10, KCNJ5, KCNJ8, KCNJ9, KCNMB4, KCNN1, KCNQ4, KCNT2, KCNV1, KCTD15, KCTD4, KCTD6, KCTD7, KDM4A, KHDRBS2, KIAA0930, KIAA1217, KIAA1958, KIF16B, KIF18A, KISS1, KISS1R, KITLG, KLF15, KLF17, KLF4, KLF5, KLF7, KLHDC1 (PMID 23129252)
- KLHDC8B, KLHL20, KLHL24, KLHL29, KLHL32, KLHL4, KLHL40, KLHL5, KLHL7, KLK15, KPNA1, KREMEN1, KREMEN2, KRT19, KRT61, KRT70, KRT8, KSR1, KYAT1, L1CAM, LAD1, LAMB4, LAMC1, LAMP3, LANCL1, LAPTM5, LASP1, LATS2, LBX1, LCMT1, LCMT2, LCP1, LDLRAD3, LEP, LEPR, LGALS1, LGALS4, LGALSL, LGR4, LHFPL3, LHFPL6, LHFPL7, LHX1, LIM2, LIN52, LIN7A, LINGO1, LIPC, LIPT1, LIX1, LMAN1L, LMBR1, LMCD1, LMOD3, LMX1A, LOX, LOXHD1, LOXL1, LPAR2, LPAR3, LPIN1, LPIN2, LPL, LRCH2, LRIG2, LRP12, LRRC23, LRRC34, LRRC3B, LRRC4B, LRRC9, LRRD1, LRRIQ4, LRRN3, LRRN4, LSS, LTN1, LUC7L2, LVRN, LYG2, LYRM1, LYSMD1, LZTS2, M6PR, MAB21L2, MACROH2A1, MAD2L2, MAGI2, MALL, MAMDC2, MAML3, MAN2B1, MAN2C1, MANEA, MAOA, MAP2, MAP2K4, MAP3K9, MAP4K3, MAPK15, MAPK8, MAPK8IP1, MAPK8IP2, MAPKAPK3, MAPKAPK5, MAPRE1, MARCHF2, MARCHF9, MARK4, MATN2, MATN4, MAX, MBD2, MBLAC2, MBNL2, MBNL3, MBTD1, MBTPS1, MCCC1, MCHR1, MCHR1.2, MCM5, MCM8, MCUB, MDM1, MDM4, ME2, ME3, MEAK7, MECP2, MED17, MED7, MED8, MEF2A, MEF2D, MEGF10, MEIG1, MEIS2, MET, METTL17, METTL5, MEX3C, MEX3D, MFAP3L, MFHAS1, MFN2, MGAT5, MGMT, MGST2, MHC1-UBA13.2 (PMID 23129252)
- MIA2, MIB1, MICALL2, MICU1, MID1, MIEF1, MIER3, MIGA2, MINDY3, MINDY4, MKNK2, MKRN2, MLF2, MLPH, MLXIP, MMP13, MMP14, MMP16, MMP2, MMP7, MMRN2, MMS19, MN1, MON2, MORC3, MORN2, MORN5, MOSPD1, MOSPD3, MPP1, MPP7, MPZ, MRAP2, MRC2, MRE11A, MRPL4, MRPS10, MRPS34, MRPS35, MSH4, MSI1, MSMO1, MSRB2, MSX1, MTFP1, MTHFSD, MTM1, MTMR14, MTMR9, MUS81, MUTYH, MVK, MXD4, MXRA7, MXRA8, MYD88, MYEF2, MYF5, MYH13, MYH2, MYH3, MYH4, MYH7B, MYL6, MYL9, MYO10, MYO15A, MYO16, MYO18A, MYOG, MYOT, MYOZ2, MYOZ3, MYPN, MZT1, NAA16, NAA60, NAB1, NAB2, NACA, NACC1, NACC2, NAIP, NAP1L4, NAPRT, NAT14, NAT8L, NAV2, NBR1, NCALD, NCAM1, NCAM2, NCF1, NCOR1, NDUFA12, NECAB1, NECAP2, NEDD4L, NEDD8, NEGR1, NEK1, NEK6, NEK8, NELL2, NETO2, NEURL1, NEURL2, NEUROD6, NFAT5, NFIB, NFIC, NFIL3, NFIX, NFU1, NGB, NHLRC3, NIF3L1, NINJ1, NIPSNAP1, NIPSNAP2, NIPSNAP3A, NISCH, NIT2, NKAIN1, NKAIN3, NKD1, NKX2-8, NKX3-3, NME5, NME7, NOTCH2, NOVA1, NPAS3, NPEPL1, NPEPPS, NPL, NPRL3, NPTX1, NPTX2, NPY, NPY5R, NR1D2, NR2F2, NR2F6, NR3C1, NR5A1, NRBP1, NRBP2, NRG3, NRIP1 (PMID 23129252)
- NRN1, NRP1, NRP2, NRSN1, NRXN1, NSD3, NSDHL, NSG1, NSMF, NT5C2, NT5C3A, NT5M, NTF3, NTN1, NTRK2, NTRK3, NUBP2, NUCB2, NUDT8, NUP133, NXPE2, NXPH2, NXPH3, OAZ2, OCEL1, OCM4.2, ODF2, OGA, OGFOD3, OGFRL1, OGN, OLFM2, OLFM4, OLFML3, OLIG4, ONECUT1, OPCML, OPN1LW, OPN1SW, OPTC, ORC3, ORMDL2, OSBP2, OSCP1, OSGIN2, OSMR, OSR1, OSR2, OSTM1, OSTN, OTOS, OTUD4, OTX2, P2RX4, P2RY13, P2RY2, P2RY4, PABPC4, PACC1, PACRGL, PACSIN2, PALM2AKAP2, PALMD, PAOX, PAPOLG, PAPPA2, PAQR8, PARD6B, PARP3, PARP4, PARP6, PAX2, PAX3, PAXIP1, PC, PCBP2, PCDH1, PCDH17, PCDH18, PCDH20, PCDHGA11, PCDHGA3, PCED1A, PCGF2, PCK1, PCLO, PCM1, PCSK4, PCYT1B, PDE1A, PDE1B, PDE2A, PDE4B, PDE4DIP, PDE5A, PDE6H, PDE7B, PDGFA, PDGFRL, PDK3, PDLIM5, PDLIM7, PDSS2, PDXDC1, PDZRN3, PEA15, PELI2, PENK, PER1, PEX11A, PEX11G, PFKM, PGAM2, PGC, PGLYRP1, PGM2, PGR, PHEX, PHLPP2, PHYHIPL, PICALML, PIGC, PIGK, PIGP, PIGS, PIH1D1, PIH1D2, PIK3C2A, PIK3CA, PIK3CB, PIK3CG, PIK3R6, PIP5KL1, PISD, PITPNA, PITPNB, PITPNC1, PITRM1, PIWIL2, PKDCC.2, PKIA, PKM, PKMYT1, PKP2, PLA2G4F, PLA2G6, PLA2G7, PLAT, PLEK, PLEKHA6 (PMID 23129252)
- PLEKHG1, PLEKHH2, PLEKHM3, PLEKHO2, PLK4, PLP2, PLPP6, PLPPR3, PLSCR1, PLSCR2, PLXNB1, PLXNB2, PMM1, PMP2, PNLIPRP2, PNO1, PNP, PNPLA2, PNPLA3, POFUT2, POLA1, POLI, POLR1A, POLR2J, POLR3A, POLR3E, POLR3GL, POMC, POMP, POPDC3, POU2AF1, POU3F4, POU4F4, POU6F1, PPA2, PPAP2A, PPAP2B, PPCS, PPFIA3, PPIP5K1, PPP1R12B, PPP1R15B, PPP1R1B, PPP1R42, PPP2R2D, PPP2R5A, PPP3CB, PPP3CC, PPT1, PRCP, PRDM12, PRDM4, PRDX1, PREB, PRELP, PRKAB2, PRKAG2, PRKAG3, PRKAR1B, PRKAR2B, PRKCA, PRKCG, PRKCI, PRL, PRMT7, PRMT8, PRNP, PROC, PROM1, PROS1, PRPF19, PRPF8, PRPH, PRR5, PRRT1, PRSS1, PRSS2, PRSS23, PRSS27, PRSS29, PRSS3, PRSS36, PRUNE2, PSEN2, PSMA6, PSMC2, PSMC4, PSMG4, PSPH, PTBP2, PTCH2, PTER, PTGDS, PTGER4, PTGS2, PTH2R, PTK2, PTP4A3, PTPN12, PTPN21, PTPN22, PTPN23, PTPN6, PTPRR, PTPRS, PTX, PURB, PVALB, PXYLP1, PYCR1, QDPR, QPCT, RAB11A, RAB11B.2, RAB11FIP3, RAB15, RAB24, RAB25, RAB33B, RAB3D, RAB5B, RAB6B, RAB7A, RAB7B, RAB9B, RABGAP1, RACGAP1.2, RAD18, RAD51, RAD54L, RAD9A, RAG1, RALB, RALGAPA1, RALGAPA2, RALYL, RAMP1, RAMP3, RAPGEF1, RARRES1, RARS2, RASAL1, RAS-DVA1, RASGEF1A, RASGEF1B, RASSF3, RBKS, RBM33, RBM46, RBM47 (PMID 23129252)
- RBPMS, RC3H1, RCAN2, RCN1, RCN2, RCVRN, RCVRN.2, RDH10, REC8, REEP2, REL, RELCH, RELL2, REM1, REPS1, RERG, REV1, RFLCII, RFLNA, RFLNB, RFTN1, RFX5, RGR, RGS10, RGS16, RGS2, RGS5, RGS7BP, RHBDD3, RHD, RHO, RHOH, RHPN1, RHPN2, RIC3, RILPL1, RIMBP2, RIMS1, RIMS3, RIN2, RIPK1, RLIM, RMDN1, RNF125, RNF130, RNF14, RNF144A, RNF144B, RNF157, RNF166, RNF168, RNF17, RNF170, RNF182, RNPC3, RNPEPL1, ROCK1, ROPN1L, ROR2, RORA, RPGR, RPH3AL, RPL10A, RPL13A, RPL14, RPL15, RPL18, RPL18A, RPL19, RPL23, RPL23A, RPL26, RPL27A, RPL28, RPL29, RPL31, RPL32, RPL34, RPL36, RPL36A, RPL37A, RPL38, RPL39, RPL6, RPLP1, RPP21, RPP30, RPRD1A, RPS10, RPS11, RPS12, RPS16, RPS17, RPS23, RPS25, RPS29, RPS3, RPS5, RPS6, RPUSD4, RRH, RRM2B, RRN3, RS1, RSL24D1, RSPH3, RSPH6A, RSPO1, RSU1, RTF1, RTKN, RTN4, RTN4RL1, RUFY2, RUNDC3A, RUNX2, RWDD2A, RXRB, RXYLT1, S100A10, S1PR1, SAC3D1, SAFB, SAMD11, SAMD4A, SAMD9L, SAP30L, SART3, SASH3, SATL1, SBDS, SCAF4, SCAMP1, SCAMP2, SCAMP3, SCG2, SCG5, SCHIP1, SCLT1, SCML2, SCN3B, SCN4A, SCN4B, SCNN1A, SDCCAG8, SDR39U1, SDSL, SEC14L3, SECISBP2, SELENBP1 (PMID 23129252)
- SELM, SEMA4D, SEMA6A, SEPSECS, SEPTIN10, SEPTIN5, SEPTIN8, SERINC1, SERP2, SERPINA3M, SERPINB1, SERPINB5, SERPINC1, SERPIND1, SERPINI1, SERPINI2, SERTAD4, SETD3, SEZ6L2, SFSWAP, SFXN2, SGCB, SGSM1, SGSM2, SH2B3, SH3GLB1, SH3GLB2, SH3RF2, SHANK2, SHC3, SHISA4, SHISA9, SHMT1, SHOX2, SHPK, SHQ1, SHROOM2, SIDT2, SIGLEC10, SIK2, SIN3B, SIRT1, SIRT4, SIX1, SIX4, SIX6, SKAP1, SLC12A5, SLC17A7, SLC18A2, SLC19A3, SLC1A2, SLC1A4, SLC20A2, SLC22A15.2, SLC22A2, SLC23A2, SLC25A10, SLC25A12, SLC25A15, SLC25A18, SLC25A21, SLC25A28, SLC25A45, SLC25A48, SLC25A51, SLC26A4, SLC29A1, SLC29A3, SLC2A10, SLC2A5, SLC2A7, SLC30A4, SLC35B4, SLC35F3, SLC38A2, SLC38A6, SLC39A11, SLC3A1, SLC41A2, SLC43A2, SLC44A1, SLC44A5, SLC47A1, SLC47A2, SLC5A6, SLC66A3, SLC6A8, SLC7A14, SLC7A9, SLC8B1, SLC9B2, SLCO2A1, SLCO2B1, SLCO4A1, SLCO5A1, SLIT3, SLITRK1, SLITRK2, SMAD3, SMARCE1, SMOC1, SMPX, SNAI1, SNAP23, SNCG, SNRNP200, SNRNP40, SNTA1, SNX13, SNX16, SNX2, SNX9, SOCS5, SOD3, SOSTDC1, SOX13, SOX14, SOX17A, SOX2, SOX4, SPACA5, SPAG5, SPAG6, SPARC, SPATA5L1, SPCS2, SPDL1, SPECC1L, SPNS1, SPOCK3, SPON1, SPON2, SPOP, SPRED1, SPRY1, SPTBN4, SQOR, SQSTM1, SRCIN1, SRD5A2, SRL, SRPK2, SRSF6, SSR1, SST, SSU72, ST3GAL1, ST3GAL8, ST6GAL2 (PMID 23129252)
- ST8SIA2, STAG3, STAM, STARD3, STARD3NL, STAT1, STAT2, STEAP4, STING1, STK10, STK32C, STK33, STK38L, STK39, STK4, STMN2, STMN3, STON1, STON2, STX19, STX1B, STX6, STX8, STXBP1, STYK1, SUGP1, SULT1B1, SULT4A1, SUSD3, SYCE2, SYCN, SYCP2, SYCP3, SYDE2, SYNDIG1, SYNE1, SYNGR1, SYNPO2L, SYT17, SYT5, SYT8, SYTL5, T2, T2R19, T2R53, TACC1, TACC2, TACR1, TAF10, TAFA3, TAGAP, TAGLN, TAL1, TAOK1, TAOK3, TAPT1, TAS2R39, TASP1, TAT, TBC1D16, TBC1D17, TBC1D2B, TBC1D31, TBC1D5, TBC1D8B, TBCA, TBCD, TBCE, TBCEL, TBX1, TBX20, TBX3, TBX5, TC2N, TCEA3, TCEANC, TCF21, TCF25, TCIRG1, TCN2, TCTN2, TDP1, TDRD12, TDRD5, TEKT1, TEKT2, TEKT3, TELO2, TENM1, TENM4, TENT4B, TERF2IP, TESK2, TET2, TET3, TF, TFAP2B, TFAP2E, TFAP4, TFDP1, TFIP11, TGFA, TGFBI, TGFBR3, TGM2, THBS3, THBS4, THDL18, THRB, THSD4, THSD7B, THTPA, TIMM10B, TIMM17B, TIMP2, TIRAP, TKT, TLE1, TLR5, TLX3, TMBIM6, TMCC2, TMED2, TMEM104, TMEM125, TMEM128, TMEM163, TMEM178.2, TMEM196, TMEM255A, TMEM267, TMEM63C, TMEM69, TMEM98, TMF1, TMIGD1, TMLHE, TMOD4, TMPRSS12, TMPRSS15, TMT1A, TMX1, TMX4, TNF, TNFAIP6, TNFRSF11A, TNFRSF21, TNNC1, TNNC2, TNNI2 (PMID 23129252)
- TNNI3, TNNT2, TNR, TNRC18, TOR1A, TOR3A, TOX2, TP53, TPCN2, TPD52L2, TPK1, TPM1, TPO, TPP1, TPRKB, TPST1, TPTE2, TRAC, TRAF3, TRAF7, TRANK1, TREM2, TRIM32, TRIM67, TRIM71, TRIM72, TRIOBP, TRPA1, TRY10, TSC22D1, TSGA10, TSHR, TSKU, TSNARE1, TSPAN15, TSPAN2, TSPAN4, TSPAN9, TSPO, TSPYL2, TTC16, TTC24, TTC26, TTC30A, TTC32, TTC38, TTI1, TTK, TTL, TTLL13, TTPAL, TUBB6, TUBD1, TUBE1, TULP1, TULP4, TUT4, TUT7, TWF2, TWIST2, TXNRD3, TYMP, TYRO3, UBA5, UBA6, UBASH3B, UBE2D3, UBE2F, UBE3A, UBQLN4, UBXN6, UCMA, UGCG, UGDHL, UGT2A1, UGT3A2, ULK1, UMOD.3, UMODL1, UNC119B, UNC45B, UNC93B1, UNCX, UNKL, UOX, UPP1, USH1C, USP15, USP20, USP3, USP42, USP44, USP45, USP47, USP48, USP5, UTP15, UTP18, UTP25, VAMP1, VAT1L, VAV2, VDAC1, VENTX3, VGLL1, VGLL3, VGLL4, VIL1, VIM, VNN2, VOPP1, VPS11, VPS33A, VPS36, VTCN1, VWA5B2, VWA8, VWC2, VWC2L, WARS1, WAS, WASF1, WASHC5, WBP1, WDR17, WDR19, WDR20, WDR24, WDR37, WDR41, WDR48, WDR49, WDR55, WDR6, WDR7, WDR93, WNK3, WNT10B, WNT11, WNT16, WNT9B, WSB2, WSCD1, WT1, WWC2, WWC3, WWP1, WWTR1, XGB, XKR4 (PMID 23129252)
